Curated chemical-gene interactions, Comparative Toxicogenomics Database
Organism: Cavia porcellus

The compound binds to protein:
- HTR1B (PMID 11888550)

Compound: CGS 12066B (MeSH C052561)
